Reaction: N-acetylneuraminate + 4-cyanophenol = 4-Cyanophenyl-alpha-D-N-acetylneuraminic acid + H2O
Not balanced or not checked.
Compounds:
- N-acetylneuraminate (MNXM1106046; chebi:35418), C11H18NO9, charge -1, SMILES CC(=O)N[C@H]1[C@H]([C@H](O)[C@H](O)CO)OC(O)(C(=O)[O-])C[C@@H]1O
- 4-cyanophenol (MNXM37403; chebi:38622), C7H5NO, charge 0, SMILES N#CC1=CC=C(O)C=C1
- 4-Cyanophenyl-alpha-D-N-acetylneuraminic acid (MNXM166343; sabiorkM:28390)
- H2O (WATER; mnx:WATER), H2O, charge 0, SMILES [H]O[H]

The same reaction in each source database:
- SABIO-RK: H2O + 4-Cyanophenyl-alpha-D-N-acetylneuraminic acid = N-Acetylneuraminate + 4-Cyanophenol

Names: exo-alpha-sialidase
EC numbers: 3.2.1.18 (exo-alpha-sialidase)
Source identifiers: SABIO-RK 13115
MetaNetX MNXR131762
